# PdxR3 regulon

Organism: Mycobacterium abscessus ATCC 19977
Source: RegPrecise 3
Regulator type: Transcription factor
Size: 1 genes in 1 operons
Method: comparative genomics reconstruction; positions are relative to the first gene's start codon

Regulated operons:
Operon COG2364
  Site: AAAGCCAGTGT-(4)-CAACTGGCTAT-(7)-CAAGCCAGTTG at -61 (score 14.6)
  COG2364 (MAB_3386c): putative integral membrane protein

Biological process: Pyridoxine/pyridoxal homeostasis
Regulator family: GntR/MocR
Regulator locus tag: MAB_3387
Regulog: PdxR3 - Mycobacteriaceae
